PAAF1: innate immunity interactions
Curated in InnateDB. Organism: Homo sapiens.

PAAF1 interacts with FADS1 (physical association). affinity chromatography technology, PMID 17353931; anti tag coimmunoprecipitation, epithelial cell, embryonic kidney cell line, PMID 17353931
ZFAND2B interacts with PAAF1 (physical association). anti tag coimmunoprecipitation, epithelial cell, embryonic kidney cell line, PMID 26186194